Protein geranylgeranyl transferase type I complex
Organism: Homo sapiens
Complex Portal accession: CPX-2157
Also called: Type 1 protein geranylgeranyl transferase complex; Type I protein geranylgeranyl transferase complex; PGGTase-I complex; GGTase-I complex; GGTaseI complex; geranylgeranyl-diphosphate:protein-cysteine geranyltransferase; FNTA-PGGT1B complex; FNTA-PGGT1B heterodimer
Assembly: Heterodimer.

Catalyzes the transfer of a 20-carbon lipid, the geranyl-geranyl moiety, from geranyl-geranyl pyrophosphate to a cysteine at the fourth position from the C-terminus of several proteins having the C-terminal sequence Cys-aliphatic-aliphatic-X (CaaX box). The Zn2+ is required for peptide, but not for isoprenoid, substrate binding. The hydrophobic geranyl-geranyl moiety aids membrane attachment of the target proteins which include many essential signal transduction proteins, including members of the Ras superfamily.

Properties: Consists of an alpha subunit thought to participate in a stable complex with the substrate and a beta subunit that binds the peptide substrate and a zinc ion.

Gene Ontology: zinc ion binding (GO:0008270); CAAX-protein geranylgeranyltransferase activity (GO:0004662); CAAX-protein geranylgeranyltransferase complex (GO:0005953)

Components:
FNTA (Protein farnesyltransferase/geranylgeranyltransferase type-1 subunit alpha, UniProt P49354), 1 copy
PGGT1B (Geranylgeranyl transferase type-1 subunit beta, UniProt P53609), 1 copy

EC: 2.5.1.59
Rhea reactions: RHEA:21240
ChEMBL targets: CHEMBL2095164
hu.MAP: huMAP3_05246.1
Evidence: physical interaction evidence used in manual assertion (ECO:0000353); intact:EBI-25251299